B3GALT4 (Beta-1,3-galactosyltransferase 4, O96024), Homo sapiens
============================================================

Lipid metabolism enzyme curated in SwissLipids (SLP:000000772). Curated reactions: 1.

- UDP-alpha-D-galactose + Ganglioside GM2 (d18:1) => UDP + H+ + Ganglioside GM1 (d18:1) [RHEA:16774]